Text mining of the figure suggests these Homo sapiens genes: PXN, RGS3, OGA, SRC, CXCR4, ADAM10, FGF1, ANGPT1, EGF, SDCBP, JAK2, GRB2, STAT3, CRK, ARAF, MOS, BAD, STAT1, SRF, CAMK4

Caption: A, Canonical ephrin receptor pathway. B, Canonical neurotrophin//TRK signaling pathway. C, Canonical synaptic long-term potentiation pathway. Red indicates genes expressed >5-fold in surviving neurons relative to dying neurons. Blue indicates genes expressed >5-fold in dying neurons relative to surviving neurons.
Paper: Influence of Stochastic Gene Expression on the Cell Survival Rheostat after Traumatic Brain Injury. Daniel R. Rojo, et al. PLoS One. 2011;6(8):e23111. PMC3154935, F4
Pathway figure: Influence of Stochastic Gene Expression on the Cell Survival Rheostat after Traumatic Brain Injury
